MNXR165465: 7-deoxyloganate 7-hydroxylase

Reaction: reduced [NADPH--hemoprotein reductase] (MNXM1090405) + 7-deoxyloganin (MNXM6965) + O2 (MNXM735438) = oxidized [NADPH--hemoprotein reductase] (MNXM1090406) + loganin (MNXM1570) + H2O (WATER)
Not balanced or not checked.
Compounds:
- reduced [NADPH--hemoprotein reductase] (MNXM1090405; rheaG:11964)
- 7-deoxyloganin (MNXM6965; chebi:18370), C17H26O9, charge 0, SMILES COC(=O)C1=CO[C@@H](O[C@@H]2O[C@H](CO)[C@@H](O)[C@H](O)[C@H]2O)[C@H]2[C@@H]1CC[C@@H]2C
- O2 (MNXM735438; chebi:15379), O2, charge 0, SMILES O=O
- oxidized [NADPH--hemoprotein reductase] (MNXM1090406; rheaG:11965)
- loganin (MNXM1570; chebi:15771), C17H26O10, charge 0, SMILES COC(=O)C1=CO[C@@H](O[C@@H]2O[C@H](CO)[C@@H](O)[C@H](O)[C@H]2O)[C@@H]2[C@@H](C)[C@@H](O)C[C@H]12
- H2O (WATER; mnx:WATER), H2O, charge 0, SMILES [H]O[H]
EC numbers: 1.14.14.85 (7-deoxyloganate 7-hydroxylase)

The same reaction in each source database:
- Rhea 11452: 7-deoxyloganin + reduced [NADPH--hemoprotein reductase] + O2 = loganin + oxidized [NADPH--hemoprotein reductase] + H2O + H(+)
